MNXR203652: 3-demethoxyubiquinone 3-hydroxylase (NADH)

Reaction: NADH + O2 + 2-methoxy-5-methyl-6-all-trans-nonaprenyl-1,4-benzoquinone = 3-demethylubiquinone-9 + NAD(+) + H2O
Mass and charge balanced.
Compounds:
- NADH (MNXM10; chebi:57945), C21H27N7O14P2, charge -2, SMILES NC(=O)C1=CN([C@@H]2O[C@H](COP(=O)([O-])OP(=O)([O-])OC[C@H]3O[C@@H](N4C=NC5=C4N=CN=C5N)[C@H](O)[C@@H]3O)[C@@H](O)[C@H]2O)C=CC1
- O2 (MNXM735438; chebi:15379), O2, charge 0, SMILES O=O
- 2-methoxy-5-methyl-6-all-trans-nonaprenyl-1,4-benzoquinone (MNXM9870; chebi:183116), C53H80O3, charge 0, SMILES COC1=CC(=O)C(C)=C(C/C=C(\C)CC/C=C(\C)CC/C=C(\C)CC/C=C(\C)CC/C=C(\C)CC/C=C(\C)CC/C=C(\C)CC/C=C(\C)CCC=C(C)C)C1=O
- 3-demethylubiquinone-9 (MNXM1370749; chebi:58417), C53H79O4, charge -1, SMILES COC1=C([O-])C(=O)C(C)=C(C/C=C(\C)CC/C=C(\C)CC/C=C(\C)CC/C=C(\C)CC/C=C(\C)CC/C=C(\C)CC/C=C(\C)CC/C=C(\C)CCC=C(C)C)C1=O
- NAD(+) (MNXM8; chebi:57540), C21H26N7O14P2, charge -1, SMILES NC(=O)C1=CC=C[N+]([C@@H]2O[C@H](COP(=O)([O-])OP(=O)([O-])OC[C@H]3O[C@@H](N4C=NC5=C4N=CN=C5N)[C@H](O)[C@@H]3O)[C@@H](O)[C@H]2O)=C1
- H2O (WATER; mnx:WATER), H2O, charge 0, SMILES [H]O[H]
EC numbers: 1.14.13.253 (3-demethoxyubiquinone 3-hydroxylase (NADH))

The same reaction in each source database:
- Rhea 82855: 2-methoxy-5-methyl-6-all-trans-nonaprenyl-1,4-benzoquinone + NADH + O2 = 3-demethylubiquinone-9 + NAD(+) + H2O
